XMP biosynthesis via salvage pathway in Rhizobium johnstonii (strain DSM 114642 / LMG 32736 / 3841) (Rhizobium leguminosarum bv. viciae)

Class: Purine metabolism

Sub-pathway: XMP from xanthine
Step 1 of 1: Xanthine-guanine phosphoribosyltransferase, gene gpt (RL1948), UniProt Q1MHW9, EC 2.4.2.-, 2.4.2.22
  guanine + 5-phospho-alpha-D-ribose 1-diphosphate => GMP + diphosphate [RHEA:25424]
  xanthine + 5-phospho-alpha-D-ribose 1-diphosphate => XMP + diphosphate [RHEA:10800]
  hypoxanthine + 5-phospho-alpha-D-ribose 1-diphosphate => IMP + diphosphate [RHEA:17973]
  Cofactors: Mg(2+)
  Location: Cell inner membrane; Peripheral membrane protein
  Function: Purine salvage pathway enzyme that catalyzes the transfer of the ribosyl-5-phosphate group from 5-phospho-alpha-D-ribose 1-diphosphate (PRPP) to the N9 position of the 6-oxopurines guanine and xanthine to form the corresponding ribonucleotides GMP (guanosine 5'-monophosphate) and XMP (xanthosine 5'-monophosphate), with the release of PPi. To a lesser extent, also acts on hypoxanthine.
  Evidence for the pathway: by sequence model
